MNXR120893: 3alpha-hydroxybile acid CoA 3-dehydrogenase

Reaction: NADH + 3-oxocholan-24-oyl-CoA + H(+) = lithocholoyl-CoA + NAD(+)
Mass and charge balanced.
Compounds:
- NADH (MNXM10; chebi:57945), C21H27N7O14P2, charge -2, SMILES NC(=O)C1=CN([C@@H]2O[C@H](COP(=O)([O-])OP(=O)([O-])OC[C@H]3O[C@@H](N4C=NC5=C4N=CN=C5N)[C@H](O)[C@@H]3O)[C@@H](O)[C@H]2O)C=CC1
- 3-oxocholan-24-oyl-CoA (MNXM164267; chebi:136703), C45H68N7O18P3S, charge -4, SMILES C[C@H](CCC(=O)SCCNC(=O)CCNC(=O)[C@H](O)C(C)(C)COP(=O)([O-])OP(=O)([O-])OC[C@H]1O[C@@H](N2C=NC3=C2N=CN=C3N)[C@H](O)[C@@H]1OP(=O)([O-])[O-])[C@H]1CC[C@H]2[C@@H]3CC[C@@H]4CC(=O)CC[C@]4(C)[C@H]3CC[C@]12C
- H(+) (MNXM1; mnx:PROTON), H, charge 1, SMILES [H+]
- lithocholoyl-CoA (MNXM729839; chebi:87438), C45H70N7O18P3S, charge -4, SMILES C[C@H](CCC(=O)SCCNC(=O)CCNC(=O)[C@H](O)C(C)(C)COP(=O)([O-])OP(=O)([O-])OC[C@H]1O[C@@H](N2C=NC3=C2N=CN=C3N)[C@H](O)[C@@H]1OP(=O)([O-])[O-])[C@H]1CC[C@H]2[C@@H]3CC[C@@H]4C[C@H](O)CC[C@]4(C)[C@H]3CC[C@]12C
- NAD(+) (MNXM8; chebi:57540), C21H26N7O14P2, charge -1, SMILES NC(=O)C1=CC=C[N+]([C@@H]2O[C@H](COP(=O)([O-])OP(=O)([O-])OC[C@H]3O[C@@H](N4C=NC5=C4N=CN=C5N)[C@H](O)[C@@H]3O)[C@@H](O)[C@H]2O)=C1
EC numbers: 1.1.1.395 (3alpha-hydroxybile acid CoA 3-dehydrogenase)

The same reaction in each source database:
- MetaCyc RXN-17404: lithocholoyl-CoA + NAD+ <= 3-oxocholan-24-oyl-CoA + NADH + H+
- Rhea 52596: lithocholoyl-CoA + NAD(+) = 3-oxocholan-24-oyl-CoA + NADH + H(+)
- ModelSEED rxn45197: NAD + lithocholoyl-CoA = NADH + H+ + 3-oxocholan-24-oyl-CoA
